kinetochore protein Mis18
KEGG ortholog K11564
Symbol: MIS18, FASP1

Functional classification:
  KEGG Orthology (KO) > Brite Hierarchies > Protein families: genetic information processing > Chromosome and associated proteins
  Chromosome and associated proteins > Eukaryotic type > Centromeric chromatin formation proteins > Kinetochore proteins > MIS16-MIS18 complex

Genes in model organisms:
  Homo sapiens (human): MIS18A
  Mus musculus (house mouse): Mis18a
  Rattus norvegicus (rat): Mis18a
  Danio rerio (zebrafish): mis18a
  Schizosaccharomyces pombe (fission yeast): mis18

References:
  Fujita Y et al. Priming of centromere for CENP-A recruitment by human hMis18alpha, hMis18beta, and M18BP1. Dev Cell 12:17-30 (2007) PMID:17199038
